Preliminary construction of a regulatory network of miRNAs in the pathogenesis of nucleus pulposus degeneration - a review based on data mining
Preliminary construction of a regulatory network of miRNAs in the pathogenesis of nucleus pulposus degeneration - a review based on data mining. Yingjun Guo, et al. Am J Transl Res. 2021;13(9):9919-9931. PMC8507033, F3

ECM Anabolism/Catabolism regulatory network in NPCs with miRNAs. miR-21, by targeting PTEN and inhibiting the transformation of LC3-I to LC3-II, inhibits autophagy and finally regulates ADAMTSs expression. Also, miR-21 can inhibit the expression of PDCD4, and then inhibit the phosphorylation of c-Jun and the activation of AP-1, finally affecting the expression of MMPs. miR-223-3p, miR-194-5p and miR-155 inhibit the activation of NF-κB through different pathways, and then regulate the expression of MMPs and ADAMTSS, respectively. miR-154 inhibits the expression of MMPs by targeting FGF-14. miR-486-5p inhibits the expression of MMPs and ADAMTSS via down-regulating the FOXO1 expression. miR-22 inhibits the activation of the canonical Wnt pathway through unknown mechanism, and ultimately inhibits the expression of MMPs and ADAMTSS. At the same time, there is mutual negative regulation between miR-22 and H19. miR-146a-5p activates the Jak/STAT3 also through the unknown pathway, thereby promoting the expression of MMPs and ADAMTSs. Finally, MMPs and ADAMTSs promote the degradation of key ECM molecules such as Col II and Aggrecan.

Automatic matches of the figure's words to Homo sapiens gene names (unchecked): IRAK1, TRAF6, TCF7L2, PDCD4, ATG7, PTEN, MTOR, H19, FOXO1, STAT3
